A KEGG ortholog group

[Reactions catalysed]
- n UDP-D-galacturonate <=> n UDP + Pectin (R05191)
- Pectic acid(n) + UDP-D-galacturonate <=> Pectic acid(n+1) + UDP (R06072)

[Pathways]
- Amino sugar and nucleotide sugar metabolism (map00520)
- Metabolic pathways (map01100)

[Functional classification]
- KEGG Orthology (KO) > Brite Hierarchies > Protein families: metabolism > Glycosyltransferases
- Enzymes > 2. Transferases > 2.4  Glycosyltransferases > 2.4.1  Hexosyltransferases > 2.4.1.43  polygalacturonate 4-alpha-galacturonosyltransferase
- Glycosyltransferases > Polysaccharide > Structural polysaccharide
- Glycosyltransferase reactions [br08203.html] > Other reactions

This ortholog is alpha-1,4-galacturonosyltransferase.
KEGG ortholog K13648
Symbol: GAUT
EC: 2.4.1.43

[Genes in model organisms]
- Arabidopsis thaliana (thale cress): GAUT6, GAUT11, GAUT10, LGT5, GAUT7, GAUT2, GAUT9, QUA1, GAUT1, GAUT3, GAUT4
- Oryza sativa japonica (Japanese rice): 4329416, 4330716, 4332727, 4333107, 4337139, 4339139, 4342125, 4344307, 4345284, 4347389, P0515E01.7, 4348449, 4349640, 4350824, 4351364, 9266160, 9266709, 9269982

[Cross-references]
- GO: 0047262
- CAZy: GT8

[References]
- Sterling JD et al. Functional identification of an Arabidopsis pectin biosynthetic homogalacturonan galacturonosyltransferase. Proc Natl Acad Sci U S A 103:5236-41 (2006) PMID:16540543
